Pathway figure: Pleiotropic functions of Htt in the TLR-4 signal transduction system in BMMCs
Paper: Mutant Huntingtin affects toll-like receptor 4 intracellular trafficking and cytokine production in mast cells. Marian Jesabel Pérez-Rodríguez, et al. J Neuroinflammation. 2020;17:95. PMC7102443, F8
Candidate Homo sapiens genes, from OCR of the figure and alias matching: TLR4, LYN, FYN, SYK, MYD88, IRAK4, IRAK1, TRAF6, ELK1, SNAP23

Caption: Pleiotropic functions of Htt in the TLR-4 signal transduction system in BMMCs. Upon LPS stimulus, TLR-4 is translocated to the perinuclear area in Htt-containing vesicles by a mechanism depending on the activity of dynamin. This process leads to the activation of the ERK1/2-ELK-1 signaling pathway, which is involved in the accumulation of c-fos and TNF mRNAs, along with the secretion of TNF via TACE activation. The expression of mHtt in BMMCs not only impairs the ERK1/2 signaling cascade, but also decreases IKK phosphorylation, which has been associated with the phosphorylation of SNAP23 and TNF secretion upon TLR-4 triggering in this cell type. Anaphylactic degranulation triggered by FcεRI seems to be independent on the function of Htt
